Target: C8G
Organism: Homo sapiens
Identifier: P07360
Protein name: Complement component C8 gamma chain

Regulation collected from pathway and interaction resources:
- C7 (Complement component C7) activates C8G [HINT, Wang; PMID 30552328, 34667172, 36797260]
- Signalling regulators without a cited paper, each inhibits C8G: CD59 [Wang]
- Binding partners, no direction known: C8A [HINT, HPRD; PMID 11041874, 17692377, 21454577, 30552328, 34667172, 36797260]

Intercellular roles and location: ecm, extracellular, secreted